Curated chemical-gene interactions, Comparative Toxicogenomics Database
Organism: organism not stated

The compound results in decreased activity of protein:
- PARP1 (PMID 12606624)
- TNKS (PMID 24900770)

Interactions in context:
- the compound binds to and results in decreased activity of TNKS2 protein (PMID 24900770)

Compound: thieno(2,3-c)isoquinolin-5-one (MeSH C475227)
